Reaction catalysed:
- D-mannose + ATP = D-mannose 6-phosphate + ADP + H(+)
Rhea reactions: D-mannose + ATP = D-mannose 6-phosphate + ADP + H(+) (RHEA:11028)
Pathways recorded on its proteins:
- Carbohydrate degradation; glycolysis; D-glyceraldehyde 3-phosphate and glycerone phosphate from D-glucose (1)
- Carbohydrate metabolism; mannose metabolism (1)

Swiss-Prot proteins (1 in 1 organisms):
- Segatella bryantii (Prevotella bryantii): P82680

This is EC 2.7.1.7, mannokinase.
Class: Transferases (EC 2.-.-.-) > Transferring phosphorus-containing groups (EC 2.7.-.-) > Phosphotransferases with an alcohol group as acceptor (EC 2.7.1.-)
